# presenilin 2
KEGG ortholog K04522
Symbol: PSEN2, PS2
EC: 3.4.23.-

Pathways
Notch signaling pathway (map04330)
Cadherin signaling (map04519)
Neurotrophin signaling pathway (map04722)
Alzheimer disease (map05010)
Pathways of neurodegeneration - multiple diseases (map05022)

Diseases
Alzheimer disease (H00056)
Dilated cardiomyopathy (H00294)

Functional classification
KEGG Orthology (KO) > Brite Hierarchies > Protein families: metabolism > Peptidases and inhibitors
Peptidases and inhibitors > Aspartic peptidases > Family A22: presenilin family

Genes in model organisms
Homo sapiens (human): PSEN2
Mus musculus (house mouse): Psen2
Rattus norvegicus (rat): Psen2
Danio rerio (zebrafish): psen2

Cross-references
GO: 0042500
TC: 1.A.54.1.2

References
Steiner H et al. A loss of function mutation of presenilin-2 interferes with amyloid beta-peptide production and notch signaling. J Biol Chem 274:28669-73 (1999) doi:10.1074/jbc.274.40.28669
Li J et al. Identification and expression analysis of a potential familial Alzheimer disease gene on chromosome 1 related to AD3. Proc Natl Acad Sci U S A 92:12180-4 (1995) PMID:8618867
